Category: Tremor, Perioral
Organism: Homo sapiens
Source: DisGeNet, disease

Members (9):
1. ACHE, ADORA2A, ADRB2, ATP7A, CHRM4, CYP2D6, HTR1A, SCN8A, TRH